ERBB2 Activates PTK6 Signaling

Organism: Homo sapiens
Source: Reactome R-HSA-8847993

PTK6 (BRK) is activated downstream of ERBB2 (HER) (Xiang et al. 2008, Peng et al. 2015) and other receptor tyrosine kinases, such as EGFR (Kamalati et al. 1996) and MET (Castro and Lange 2010). However, it is not clear if MET and EGFR activate PTK6 directly or act through ERBB2, since it is known that ERBB2 forms heterodimers with EGFR (Spivak-Kroizman et al. 1992), and MET can heterodimerize with both EGFR and ERBB2 (Tanizaki et al. 2011).
PMID: 18719096, 21847121, 8940083, 20687930, 1349015, 26247733

Parent pathway: Signaling by ERBB2; Signaling by PTK6

Steps in order:

Step 1: Activated ERBB2 binds PTK6 (BRK)
Equation: PTK6 [cytosol] + p-ERBB2 heterodimers [plasma membrane] → p-ERBB2 heterodimers:PTK6 [plasma membrane]
PTK6 (BRK) is a nonreceptor tyrosine kinase that can bind activated ERBB2 receptor (Xiang et al. 2008).
Where:
  p-ERBB2 heterodimers = any of p-6Y-ERBB2 heterodimers, Autophosphorylated p-Y877-ERBB2 heterodimers
  p-6Y-ERBB2 heterodimers = any of EGF:p-6Y-EGFR:p-6Y,Y1112-ERBB2, NRG1/2:p-10Y-ERBB3:p-Y-ERBB2, NRGs/EGFLs:p-ERBB4:p-6Y-ERBB2
  EGF:p-6Y-EGFR:p-6Y,Y1112-ERBB2 = complex of EGF:p-6Y-EGFR, p-6Y,Y1112-ERBB2
  EGF:p-6Y-EGFR = complex of p-6Y-EGFR, EGF
  p-6Y-EGFR: with O4'-phospho-L-tyrosine at 1016, O4'-phospho-L-tyrosine at 1069, O4'-phospho-L-tyrosine at 1092, O4'-phospho-L-tyrosine at 1110, O4'-phospho-L-tyrosine at 1172, O4'-phospho-L-tyrosine at 1197
  p-6Y,Y1112-ERBB2: with O4'-phospho-L-tyrosine at 1023, O4'-phospho-L-tyrosine at 1112, O4'-phospho-L-tyrosine at 1139, O4'-phospho-L-tyrosine at 1196, O4'-phospho-L-tyrosine at 1221, O4'-phospho-L-tyrosine at 1222, O4'-phospho-L-tyrosine at 1248
  NRG1/2:p-10Y-ERBB3:p-Y-ERBB2 = complex of p-Y-ERBB2, NRG1/2:p-10Y-ERBB3
  p-Y-ERBB2: with O4'-phospho-L-tyrosine
  NRG1/2:p-10Y-ERBB3 = complex of NRG1/2, p-ERBB3
  NRG1/2 = any of NRG2, NRG1
  NRG1 = any of NRG1, NRG1-10
  p-ERBB3: with O4'-phospho-L-tyrosine at 1328, O4'-phospho-L-tyrosine at 1054, O4'-phospho-L-tyrosine at 1197, O4'-phospho-L-tyrosine at 1199, O4'-phospho-L-tyrosine at 1222, O4'-phospho-L-tyrosine at 1224, O4'-phospho-L-tyrosine at 1260, O4'-phospho-L-tyrosine at 1262, O4'-phospho-L-tyrosine at 1276, O4'-phospho-L-tyrosine at 1289
  NRGs/EGFLs:p-ERBB4:p-6Y-ERBB2 = any of NRGs/EGFLs:p-ERBB4cyt2:p-6Y-ERBB2, NRGs/EGFLs:p-ERBB4cyt1:p-6Y-ERBB2
  NRGs/EGFLs:p-ERBB4cyt2:p-6Y-ERBB2 = complex of NRGs/EGF-like ligands:p-ERBB4cyt2, p-6Y-ERBB2
  NRGs/EGF-like ligands:p-ERBB4cyt2 = complex of p-Y1172,Y1226-ERBB4 JM-A CYT-2 isoform, NRGs/EGF-like ligands
  p-Y1172,Y1226-ERBB4 JM-A CYT-2 isoform: with O4'-phospho-L-tyrosine at 1172, O4'-phospho-L-tyrosine at 1226
  NRGs/EGF-like ligands = any of EGF-like growth factors, NRG1/2/3/4
  EGF-like growth factors = any of BTC(32-111), EREG(63-108), HBEGF(63-148)
  NRG1/2/3/4 = any of NRG1, NRG4, NRG2, NRG3
  p-6Y-ERBB2: with O4'-phospho-L-tyrosine at 1023, O4'-phospho-L-tyrosine at 1139, O4'-phospho-L-tyrosine at 1196, O4'-phospho-L-tyrosine at 1221, O4'-phospho-L-tyrosine at 1222, O4'-phospho-L-tyrosine at 1248
  NRGs/EGFLs:p-ERBB4cyt1:p-6Y-ERBB2 = complex of NRGs/EGF-like ligands:p-ERBB4cyt1, p-6Y-ERBB2
  NRGs/EGF-like ligands:p-ERBB4cyt1 = complex of p-ERBB4cyt1, NRGs/EGF-like ligands
  p-ERBB4cyt1 = any of p-ERBB4 JM-A CYT-1, p-ERBB4 JM-B CYT-1
  p-ERBB4 JM-A CYT-1: with O4'-phospho-L-tyrosine at 1056, O4'-phospho-L-tyrosine at 1188, O4'-phospho-L-tyrosine at 1242
  p-ERBB4 JM-B CYT-1: with O4'-phospho-L-tyrosine at 1046, O4'-phospho-L-tyrosine at 1178, O4'-phospho-L-tyrosine at 1232
  Autophosphorylated p-Y877-ERBB2 heterodimers = any of EGF:p-6Y-EGFR:p-7Y,Y1112-ERBB2, NRG1/2:p-10Y-ERBB3:p-Y,877-ERBB2, NRGs/EGFLs:p-ERBB4:p-7Y-ERBB2
  EGF:p-6Y-EGFR:p-7Y,Y1112-ERBB2 = complex of EGF:p-6Y-EGFR, p-7Y,Y1112-ERBB2
  p-7Y,Y1112-ERBB2: with O4'-phospho-L-tyrosine at 1023, O4'-phospho-L-tyrosine at 1112, O4'-phospho-L-tyrosine at 1139, O4'-phospho-L-tyrosine at 1196, O4'-phospho-L-tyrosine at 1221, O4'-phospho-L-tyrosine at 1222, O4'-phospho-L-tyrosine at 1248, O4'-phospho-L-tyrosine at 877
  NRG1/2:p-10Y-ERBB3:p-Y,877-ERBB2 = complex of NRG1/2:p-10Y-ERBB3, p-Y,Y877-ERBB2
  p-Y,Y877-ERBB2: with O4'-phospho-L-tyrosine, O4'-phospho-L-tyrosine at 877
  NRGs/EGFLs:p-ERBB4:p-7Y-ERBB2 = any of NRGs/EGFLs:p-ERBB4cyt1:p-7Y-ERBB2, NRGs/EGFLs:p-ERBB4cyt2:p-7Y-ERBB2
  NRGs/EGFLs:p-ERBB4cyt1:p-7Y-ERBB2 = complex of NRGs/EGF-like ligands:p-ERBB4cyt1, p-7Y-ERBB2
  p-7Y-ERBB2: with O4'-phospho-L-tyrosine at 1023, O4'-phospho-L-tyrosine at 1139, O4'-phospho-L-tyrosine at 1196, O4'-phospho-L-tyrosine at 1221, O4'-phospho-L-tyrosine at 1222, O4'-phospho-L-tyrosine at 1248, O4'-phospho-L-tyrosine at 877
  NRGs/EGFLs:p-ERBB4cyt2:p-7Y-ERBB2 = complex of NRGs/EGF-like ligands:p-ERBB4cyt2, p-7Y-ERBB2
  p-ERBB2 heterodimers:PTK6 = complex of PTK6, p-ERBB2 heterodimers
PMID: 18719096
Follows, from another pathway: Trans-autophosphorylation of p-Y877-ERBB2 heterodimers (in Signaling by ERBB2); Trans-autophosphorylation of ERBB2 heterodimers (in Signaling by ERBB2); HIF1A,EPAS1 promote PTK6 gene expression (in PTK6 Expression)
Next: step 2

Step 2: ERBB2 promotes PTK6 autophosphorylation
Equation: p-ERBB2 heterodimers:PTK6 [plasma membrane] + ATP [cytosol] → ADP [cytosol] + p-ERBB2 heterodimers [plasma membrane] + p-Y342-PTK6 [cytosol]
Catalyst: p-ERBB2 heterodimers:PTK6 [plasma membrane], protein tyrosine kinase activity (active unit: PTK6) (EC 2.7.10.2)
Binding of PTK6 (BRK) to activated ERBB2 receptor stimulates autophosphorylation of PTK6 on tyrosine residue Y342 (Xiang et al. 2008, Peng et al. 2015). Autophosphorylation at Y342 significantly increases catalytic activity of PTK6 (Qiu and Miller 2002).
Where:
  p-Y342-PTK6: with O4'-phospho-L-tyrosine at 342
PMID: 18719096, 12121988, 26247733
Leads on, in another pathway, to: PTK6 translocates to the nucleus (in PTK6 Regulates Proteins Involved in RNA Processing); PTK6 binds ARHGAP35 (in PTK6 Regulates RHO GTPases, RAS GTPase and MAP kinases); PTK6 phosphorylates CBL (in PTK6 Regulates RTKs and Their Effectors AKT1 and DOK1); Activated PTK6 binds CDKN1B (in SCF(Skp2)-mediated degradation of p27/p21); PTK6 binds DOK1 (in PTK6 Regulates RTKs and Their Effectors AKT1 and DOK1); PTPN1 binds PTK6 (in PTK6 Down-Regulation); Activated PTK6 binds STAP2 (in PTK6 Activates STAT3); PTK6 binds BCAR1 (in PTK6 Regulates RHO GTPases, RAS GTPase and MAP kinases); PTK6 binds AKT1 (in PTK6 Regulates RTKs and Their Effectors AKT1 and DOK1); SOCS3 binds activated PTK6 (in PTK6 Activates STAT3); PTK6 binds PXN (in PTK6 Regulates RHO GTPases, RAS GTPase and MAP kinases); PTK6 binds ARAP1 (in PTK6 Regulates RTKs and Their Effectors AKT1 and DOK1)

Members (13): BTC, EGF, EGFR, ERBB2, ERBB3, ERBB4, EREG, HBEGF, NRG1, NRG2, NRG3, NRG4, PTK6